# chelerythrine
Type: natural product

Targets:
1. P2X7 [P2RX7] (allosteric modulator, negative, selective; pIC50 5.2; human; PMID 15210579)
2. protein kinase A [PRKAR1A|PRKAR1B|PRKAR2A|PRKAR2B|PRKACA|PRKACB|PRKACG] (inhibitor, inhibition; pIC50 6.1; human; PMID 18077363)
3. protein kinase C epsilon [PRKCE] (inhibitor, inhibition; pIC50 7.6; human; PMID 18077363)